Left side:
- choloyl-CoA [choloyl-CoA(4−)]: CHEBI:57373; formula C45H70N7O20P3S, charge -4; SMILES C[C@H](CCC(=O)SCCNC(=O)CCNC(=O)[C@H](O)C(C)(C)COP(=O)([O-])OP(=O)([O-])OC[C@H]1O[C@@H](n2cnc3c(N)ncnc32)[C@H](O)[C@@H]1OP(=O)([O-])[O-])[C@H]1CC[C@H]2[C@@H]3[C@H](O)C[C@@H]4C[C@H](O)CC[C@]4(C)[C@H]3C[C@H](O)[C@]12C
- taurine [taurine zwitterion]: CHEBI:507393; formula C2H7NO3S, charge 0; SMILES [NH3+]CCS(=O)(=O)[O-]
Right side:
- taurocholate: CHEBI:36257; formula C26H44NO7S, charge -1; SMILES C[C@H](CCC(=O)NCCS(=O)(=O)[O-])[C@H]1CC[C@H]2[C@@H]3[C@H](O)C[C@@H]4C[C@H](O)CC[C@]4(C)[C@H]3C[C@H](O)[C@]12C
- CoA [coenzyme A(4−)]: CHEBI:57287; formula C21H32N7O16P3S, charge -4; SMILES CC(C)(COP(=O)([O-])OP(=O)([O-])OC[C@H]1O[C@@H](n2cnc3c(N)ncnc32)[C@H](O)[C@@H]1OP(=O)([O-])[O-])[C@@H](O)C(=O)NCCC(=O)NCCS
- H(+) [hydron]: CHEBI:15378; formula H, charge 1; SMILES [H+]
Reaction SMILES (left to right): [H][C@@]12C[C@H](O)CC[C@]1(C)[C@@]1([H])C[C@H](O)[C@@]3(C)[C@@]([H])(CC[C@]3([H])[C@]([H])(C)CCC(=O)SCCNC(=O)CCNC(=O)[C@H](O)C(C)(C)COP(=O)([O-])OP(=O)([O-])OC[C@H]3O[C@@H](N4C=NC5=C4N=CN=C5N)[C@H](O)[C@@H]3OP(=O)([O-])[O-])[C@]1([H])[C@H](O)C2.[NH3+]CCS(=O)(=O)[O-]>>[H][C@@]12C[C@H](O)CC[C@]1(C)[C@@]1([H])C[C@H](O)[C@@]3(C)[C@@]([H])(CC[C@]3([H])[C@H](C)CCC(=O)NCCS(=O)(=O)[O-])[C@]1([H])[C@H](O)C2.CC(C)(COP(=O)([O-])OP(=O)([O-])OC[C@H]1O[C@@H](N2C=NC3=C2N=CN=C3N)[C@H](O)[C@@H]1OP(=O)([O-])[O-])[C@@H](O)C(=O)NCCC(=O)NCCS.[H+]
Status: approved, chemically balanced.

Enzymes curated in Swiss-Prot (3 proteins, 3 organisms):
- Homo sapiens (Human): BAAT, Bile acid-CoA:amino acid N-acyltransferase (Q14032; physiological direction left-to-right; experimental; PMID:12810727, PMID:8034703)
- Mus musculus (Mouse): Baat, Bile acid-CoA:amino acid N-acyltransferase (Q91X34; physiological direction left-to-right; by similarity)
- Rattus norvegicus (Rat): Baat, Bile acid-CoA:amino acid N-acyltransferase (Q63276; physiological direction left-to-right; by similarity)

Literature: PMID:8034703, PMID:12810727

These participants make up RHEA:47100: choloyl-CoA + taurine = taurocholate + CoA + H(+)
Cross-references: Reactome R-HSA-192312.3
